RHEA:75431: 32-hydroxyeburicol + reduced [NADPH--hemoprotein reductase] + O2 = 32-oxoeburicol + oxidized [NADPH--hemoprotein reductase] + 2 H2O + H(+)

Left side:
- 32-hydroxyeburicol: CHEBI:194328; formula C31H52O2, charge 0; SMILES C=C(CC[C@@H](C)[C@H]1CC[C@@]2(CO)C3=C(CC[C@]12C)[C@@]1(C)CC[C@H](O)C(C)(C)[C@@H]1CC3)C(C)C
- reduced [NADPH--hemoprotein reductase]: GENERIC:11964; reactive part FMNH2 (CHEBI:57618)
- O2 [dioxygen]: CHEBI:15379; formula O2, charge 0; SMILES O=O
Right side:
- 32-oxoeburicol [32-ketoeburicol]: CHEBI:194329; formula C31H50O2, charge 0; SMILES C=C(CC[C@@H](C)[C@H]1CC[C@@]2(C=O)C3=C(CC[C@]12C)[C@@]1(C)CC[C@H](O)C(C)(C)[C@@H]1CC3)C(C)C
- oxidized [NADPH--hemoprotein reductase]: GENERIC:11965; reactive part FMN (CHEBI:58210)
- H(+) [hydron]: CHEBI:15378; formula H, charge 1; SMILES [H+]
- 2 x H2O [water]: CHEBI:15377; formula H2O, charge 0; SMILES O
Reaction SMILES (left to right): [H][C@@]12CCC3=C(CC[C@@]4(C)[C@@]3(CO)CC[C@]4([H])[C@H](C)CCC(=C)C(C)C)[C@@]1(C)CC[C@H](O)C2(C)C.CC1=C(C)C=C2C(=C1)NC1=C(NC(=O)NC1=O)N2C[C@H](O)[C@H](O)[C@H](O)COP(=O)([O-])[O-].O=O>>[H][C@@]12CCC3=C(CC[C@@]4(C)[C@@]3(C=O)CC[C@]4([H])[C@H](C)CCC(=C)C(C)C)[C@@]1(C)CC[C@H](O)C2(C)C.CC1=C(C)C=C2C(=C1)/N=C1/C(=O)[N-]C(=O)N=C1N2C[C@H](O)[C@H](O)[C@H](O)COP(=O)([O-])[O-].[H]O[H].[H]O[H].[H+]
Status: approved, chemically balanced.
Specific form of: a 14alpha-hydroxymethyl steroid + reduced [NADPH--hemoprotein reductase] + O2 = a 14alpha-formyl steroid + oxidized [NADPH--hemoprotein reductase] + 2 H2O + H(+) (RHEA:68064)

Enzymes curated in Swiss-Prot (20 proteins, 16 organisms):
- Aspergillus flavus (strain ATCC 200026 / FGSC A1120 / IAM 13836 / NRRL 3357 / JCM 12722 / SRRC 167): cyp51A, Sterol 14-alpha demethylase (B8N2C8; physiological direction left-to-right; by similarity); cyp51B, Sterol 14-alpha demethylase (B8NFL5; physiological direction left-to-right; by similarity); cyp51c, Sterol 14-alpha demethylase (B8NUK6; physiological direction left-to-right; by similarity)
- Aspergillus fumigatus (strain ATCC MYA-4609 / CBS 101355 / FGSC A1100 / Af293) (Neosartorya fumigata): cyp51B, Sterol 14-alpha demethylase cyp51B (E9QY26; physiological direction left-to-right; curator inference; PMID:26269599); cyp51A, Sterol 14-alpha demethylase cyp51A (Q4WNT5; physiological direction left-to-right; by similarity)
- Aspergillus nomiae NRRL (strain ATCC 15546 / NRRL 13137 / CBS 260.88 / M93): rstn2, Sterol 14-alpha demethylase rstn2 (A0A0L1JEW4; physiological direction left-to-right; by similarity)
- Aspergillus sclerotiorum: resB, Sterol 14-alpha demethylase resB (P0DXU9; physiological direction left-to-right; by similarity)
- Candida albicans (strain SC5314 / ATCC MYA-2876) (Yeast): ERG11, Lanosterol 14-alpha demethylase (P10613; physiological direction left-to-right; by similarity)
- Candida glabrata (strain ATCC 2001 / BCRC 20586 / JCM 3761 / NBRC 0622 / NRRL Y-65 / CBS 138) (Yeast) (Nakaseomyces glabratus): ERG11, Lanosterol 14-alpha demethylase (P50859; physiological direction left-to-right; by similarity)
- Candida tropicalis (Yeast): ERG11, Lanosterol 14-alpha demethylase (P14263; physiological direction left-to-right; by similarity)
- Cunninghamella elegans: CYP51, Lanosterol 14-alpha demethylase (Q9UVC3; physiological direction left-to-right; by similarity)
- Eremothecium gossypii (strain ATCC 10895 / CBS 109.51 / FGSC 9923 / NRRL Y-1056) (Yeast) (Ashbya gossypii): ERG11, Lanosterol 14-alpha demethylase (Q759W0; physiological direction left-to-right; by similarity)
- Erysiphe necator (Grape powdery mildew) (Uncinula necator): CYP51, Eburicol 14-alpha-demethylase (O14442; physiological direction left-to-right; by similarity)
- Gibberella zeae (strain ATCC MYA-4620 / CBS 123657 / FGSC 9075 / NRRL 31084 / PH-1) (Wheat head blight fungus) (Fusarium graminearum): CYP51B, Sterol 14-alpha demethylase CYP51A (I1RBR4; physiological direction left-to-right; by similarity); CYP51A, Sterol 14-alpha demethylase CYP51A (I1RJR2; physiological direction left-to-right; by similarity)
- Mycosarcoma maydis (Corn smut fungus) (Ustilago maydis): ERG11, Lanosterol 14-alpha demethylase (P49602; physiological direction left-to-right; by similarity)
- Penicillium italicum (Blue mold): CYP51, Eburicol 14-alpha-demethylase (Q12664; physiological direction left-to-right; by similarity)
- Pichia kudriavzevii (Yeast) (Issatchenkia orientalis): CYP51, Lanosterol 14-alpha demethylase (Q02315; physiological direction left-to-right; by similarity)
- Pyrenophora dematioidea (Helminthosporium dematioideum): ORF1, Sterol 14-alpha demethylase (P0DXV0; physiological direction left-to-right; by similarity)
- Schizosaccharomyces pombe (strain 972 / ATCC 24843) (Fission yeast): erg11, Lanosterol 14-alpha demethylase erg11 (Q09736; physiological direction left-to-right; by similarity)

Literature: PMID:26269599
